aspirin eugenol ester
Rattus norvegicus, Comparative Toxicogenomics Database, MeSH C575435

Interactions in context:
- aspirin eugenol ester inhibits the reaction [Paraquat results in increased activity of CASP3 protein] (PMID 33592258)

Effects on cell and tissue processes:
- aspirin eugenol ester inhibits the reaction [[Paraquat affects glutathione metabolic process] which results in decreased abundance of Glutathione], in Lung (PMID 33592258)
- aspirin eugenol ester inhibits the reaction [Paraquat results in decreased glutathione peroxidase activity], in Lung (PMID 33592258)
